# COL1A2
Organism: Homo sapiens
Protein name: Collagen alpha-2(I) chain

Receptors in cell-cell communication lists:
- CD44 (CD44 antigen): listed by Baccin 2019 (via LIANA), CellChatDB (via LIANA), CellChatDB v2, CellTalkDB, Cellinker (via LIANA), ConnectomeDB2025, EMBRACE (via LIANA), LIANA consensus, LRdb, NicheNet v2, OmniPath ligrecextra, Ramilowski 2015, connectomeDB2020, iTALK; COLLAGEN signalling; ecm-receptor; KEGG: hsa04512; secreted ligand; literature supported; stimulation; PMID 1730778
- CD93 (Complement component C1q receptor): listed by Baccin 2019 (via LIANA), CellTalkDB, Cellinker (via LIANA), EMBRACE (via LIANA), LIANA consensus, LRdb, NicheNet v2, OmniPath ligrecextra, Ramilowski 2015, connectomeDB2020, iTALK; secreted ligand; literature supported; PMID 1377218
- CD36 (Platelet glycoprotein 4): listed by Baccin 2019 (via LIANA), CellTalkDB, Cellinker (via LIANA), EMBRACE (via LIANA), LIANA consensus, LRdb, NicheNet v2, OmniPath ligrecextra, Ramilowski 2015, iTALK; literature supported; PMID 10772928
- ITGB3 (Integrin beta-3): listed by CellTalkDB, Cellinker (via LIANA), EMBRACE (via LIANA), LIANA consensus, LRdb, NicheNet v2, OmniPath ligrecextra, Ramilowski 2015, connectomeDB2020, iTALK; secreted ligand; literature supported; stimulation; PMID 1693626
- ITGA11 (Integrin alpha-11): listed by CellTalkDB, ConnectomeDB2025, EMBRACE (via LIANA), LRdb, NicheNet v2, OmniPath ligrecextra, Ramilowski 2015, connectomeDB2020, iTALK; secreted ligand; putative; stimulation; PMID 32196115, 30632962, 10464311
- ITGA2 (Integrin alpha-2): listed by CellTalkDB, ConnectomeDB2025, EMBRACE (via LIANA), LRdb, NicheNet v2, OmniPath ligrecextra, Ramilowski 2015, connectomeDB2020, iTALK; secreted ligand; literature supported; stimulation; PMID 2156854, 16043429, 33026975, 17485091
- ITGA2B (Integrin alpha-IIb): listed by CellTalkDB, Cellinker (via LIANA), EMBRACE (via LIANA), LIANA consensus, LRdb, NicheNet v2, OmniPath ligrecextra, Ramilowski 2015, iTALK; literature supported; stimulation; PMID 11359786
- ITGB1 (Integrin beta-1): listed by CellTalkDB, ConnectomeDB2025, EMBRACE (via LIANA), LRdb, NicheNet v2, OmniPath ligrecextra, Ramilowski 2015, connectomeDB2020, iTALK; secreted ligand; inferred from the human pair; putative; stimulation; PMID 9685391, 30632962, 10464311, 31987794
- ITGA1 (Integrin alpha-1): listed by CellTalkDB, ConnectomeDB2025, EMBRACE (via LIANA), LRdb, NicheNet v2, OmniPath ligrecextra, Ramilowski 2015, iTALK; putative; stimulation; PMID 32196115, 16043429
- FLT4 (Vascular endothelial growth factor receptor 3): listed by CellTalkDB, EMBRACE (via LIANA), LIANA consensus, LRdb, OmniPath ligrecextra, Ramilowski 2015, iTALK; putative; PMID 32196115
- ITGA11+ITGB1: listed by CellChatDB (via LIANA), CellChatDB v2, CellPhoneDB (via LIANA), Cellinker (via LIANA), ICELLNET (via LIANA), LIANA consensus, OmniPath ligrecextra; COLLAGEN signalling; ecm-receptor; KEGG: hsa04512; stimulation; PMID 16988024, 26857815, 15147720, 21421911, 30808244, 12496264
- ITGA2+ITGB1: listed by CellChatDB (via LIANA), CellChatDB v2, CellPhoneDB (via LIANA), Cellinker (via LIANA), ICELLNET (via LIANA), LIANA consensus, OmniPath ligrecextra; COLLAGEN signalling; ecm-receptor; KEGG: hsa04512; PMID 16988024, 26857815, 2156854, 21421911, 15147720
- GP6 (Platelet glycoprotein VI): listed by CellChatDB (via LIANA), CellChatDB v2, ConnectomeDB2025, LIANA consensus, OmniPath ligrecextra, connectomeDB2020; COLLAGEN signalling; ecm-receptor; KEGG: hsa04512; secreted ligand; stimulation; PMID 10961879
- ITGA10+ITGB1: listed by CellChatDB (via LIANA), CellChatDB v2, CellPhoneDB (via LIANA), ICELLNET (via LIANA), LIANA consensus, OmniPath ligrecextra; COLLAGEN signalling; ecm-receptor; KEGG: hsa04512; PMID 15147720, 21421911, 16988024, 26857815
- ITGAV (Integrin alpha-V): listed by CellTalkDB, EMBRACE (via LIANA), LRdb, OmniPath ligrecextra, Ramilowski 2015, iTALK; putative; stimulation; PMID 1693626
- ITGA1+ITGB1: listed by CellChatDB (via LIANA), CellChatDB v2, CellPhoneDB (via LIANA), ICELLNET (via LIANA), LIANA consensus; COLLAGEN signalling; ecm-receptor; KEGG: hsa04512
- SDC1 (Syndecan-1): listed by CellChatDB (via LIANA), CellChatDB v2, Cellinker (via LIANA), LIANA consensus, OmniPath ligrecextra; COLLAGEN signalling; ecm-receptor; KEGG: hsa04512; stimulation; PMID 1969657
- DDR1 (Epithelial discoidin domain-containing receptor 1): listed by Cellinker (via LIANA), ConnectomeDB2025, ICELLNET v2, NicheNet v2; ECM interaction: COL; PMID 16626936, 9659900, 21421911, 16440311, 9659899
- ITGA3+ITGB1: listed by CellChatDB (via LIANA), CellChatDB v2, LIANA consensus, OmniPath ligrecextra; COLLAGEN signalling; ecm-receptor; KEGG: hsa04512
- ITGA9+ITGB1: listed by CellChatDB (via LIANA), CellChatDB v2, LIANA consensus, OmniPath ligrecextra; COLLAGEN signalling; ecm-receptor; KEGG: hsa04512
- ITGAV+ITGB8: listed by CellChatDB (via LIANA), CellChatDB v2, LIANA consensus, OmniPath ligrecextra; COLLAGEN signalling; ecm-receptor; KEGG: hsa04512
- DDR2 (Discoidin domain-containing receptor 2): listed by Cellinker (via LIANA), ConnectomeDB2025, ICELLNET v2; ECM interaction: COL; PMID 16626936, 9659900, 9659899
- SDC4 (Syndecan-4): listed by CellChatDB (via LIANA), CellChatDB v2, OmniPath ligrecextra; COLLAGEN signalling; ecm-receptor; KEGG: hsa04512; stimulation
- ITGB1+ITGA1: listed by CellPhoneDB v5, ICELLNET v2; Adhesion by Collagen/Integrin; adhesion-adhesion; ECM interaction: COL; PMID 15147720, 26857815, 16988024, 21421911
- ITGB1+ITGA10: listed by CellPhoneDB v5, ICELLNET v2; Adhesion by Collagen/Integrin; adhesion-adhesion; ECM interaction: COL; PMID 15147720, 26857815, 16988024, 21421911
- ITGB1+ITGA11: listed by CellPhoneDB v5, ICELLNET v2; Adhesion by Collagen/Integrin; adhesion-adhesion; ECM interaction: COL; PMID 15147720, 26857815, 16988024, 21421911
- ITGB1+ITGA2: listed by CellPhoneDB v5, ICELLNET v2; Adhesion by Collagen/Integrin; adhesion-adhesion; ECM interaction: COL; PMID 15147720, 26857815, 16988024, 21421911
- H3BM21: listed by OmniPath ligrecextra
- ITGA10 (Integrin alpha-10): listed by NicheNet v2
- LAIR1 (Leukocyte-associated immunoglobulin-like receptor 1): listed by Cellinker (via LIANA)
- OSCAR (Osteoclast-associated immunoglobulin-like receptor): listed by ConnectomeDB2025; inferred from the human pair; PMID 21841309